Regulon: GlnL regulon
Species: Bacillus amyloliquefaciens FZB42
Database: RegPrecise 3
Biological process: Aspartate utilization; Glutamine utilization
Effector: GlnK, sensor histidine kinase (glutamine)
Regulator family: GlnL
Regulator locus tag: RBAM_002820
Regulog: GlnL - Bacillales
Regulator type: Transcription factor
Regulation mode: activator
Size: 2 genes in 1 operons
Method: comparative genomics reconstruction; positions are relative to the first gene's start codon

Regulated operons:
Operon glsA1-glnT
  Sites: TTTTGT-(4)-TTTTGT at -124 (score 8.5); TTTTGT-(4)-TTCTGT at -114 (score 7.5)
  glsA1 (RBAM_002800): Glutaminase (EC 3.5.1.2)
  glnT (RBAM_002790): Sodium/glutamine symporter glnT
